Organism: Escherichia coli K-12 MG1655
Source: RegulonDB 14.5
Regulator type: small RNA
Targets: 1 genes (0 activated, 1 repressed, 0 both)
Sequences: binding site in capitals, flanks in lower case

Regulated transcription units and genes:
- ralR: ralR, Rac prophage; endodeoxyribonuclease toxin RalR
    repressor, site ttatggtggaAGTGAAAAAGAAGCActcgaaagat at 130.0 from the first gene; strong evidence (site mutation). PMID 24748661

Regulon: RalA regulon
Encoded by: ralA
Also called: RalA; RalA antitoxin of the RalRA toxin-antitoxin system
